A KEGG ortholog group

Pathways:
- ECM-receptor interaction (map04512)
- Cytoskeleton in muscle cells (map04820)

Diseases:
- Congenital myasthenic syndrome (H00770)

Functional classification:
- KEGG Orthology (KO) > Brite Hierarchies > Protein families: signaling and cellular processes > Proteoglycans
- Proteoglycans > Extracellular matrix (ECM) proteoglycans > Basement membrane proteoglycans

Name of this ortholog: agrin
KEGG ortholog K06254
Symbol: AGRN

Genes in model organisms:
- Homo sapiens (human): AGRN
- Mus musculus (house mouse): Agrn
- Caenorhabditis elegans (nematode): agr-1
- Rattus norvegicus (rat): Agrn
- Danio rerio (zebrafish): agrn

References:
- Groffen AJ et al. Primary structure and high expression of human agrin in basement membranes of adult lung and kidney. Eur J Biochem 254:123-8 (1998) PMID:9652404
- Bezakova G and Ruegg MA. New insights into the roles of agrin. Nat Rev Mol Cell Biol 4:295-308 (2003) doi:10.1038/nrm1074
